Candidate Homo sapiens genes, from OCR of the figure and alias matching: DRD1, TNF, CCL5
Candidate Mus musculus genes, from OCR of the figure and alias matching: Drd1, oh, Tnf, Ccl5, Ltp

Caption: Ketogenic diet enhances LTP, synaptic plasticity, and cognitive functions in female APOE4 mice via systemic inflammation reduction and CREB-dependent gene expression remodeling. Schematic representation of the dual mechanisms by which long-term KD enhances cognitive functions in female APOE4 mice. At the systemic level, KD reduces circulating pro-inflammatory cytokines (e.g., IFN-γ, TNF-α, IL-17, CCL5), leading to decreased peripheral inflammation. In parallel, KD-induced activation of G-protein-coupled receptors (e.g., Drd1, Gpr52, Gpr83) stimulates ERK-CREB signaling in the brain, triggering transcriptional remodeling of genes involved in synaptic plasticity. Together, these pathways converge to improve synaptic function and cognitive performance. Green and yellow arrows indicate increases in RNA and phosphoprotein levels, respectively
Paper: A ketogenic diet improves memory in females in the APOE4 mouse model of Alzheimer’s disease. Jacopo Di Lucente, et al. GeroScience. 2026 Apr;48(2). PMC12972429, F7
Pathway figure: Ketogenic diet enhances LTP, synaptic plasticity, and cognitive functions in female APOE4 mice via systemic inflammation reduction and CREB-dependent gene expression remodeling
